Rmdn1 (MGI:MGI:1913552)
GO-CAM causal activity model. Organism: Mus musculus.

Annotated activities:
- Rmdn1 has no recorded biological process [no data found: GO_REF:0000015]
Other statements:
- Rmdn1 (located in mitochondrion) [high throughput direct assay: PMID 18614015]